tumor necrosis factor receptor superfamily member 10C
KEGG ortholog K22701
Symbol: TNFRSF10C, TRAILR3, DCR1, CD263

[Pathways]
- Cytokine-cytokine receptor interaction (map04060)
- Viral protein interaction with cytokine and cytokine receptor (map04061)

[Functional classification]
- KEGG Orthology (KO) > Brite Hierarchies > Protein families: signaling and cellular processes > Cytokine receptors
- KEGG Orthology (KO) > Brite Hierarchies > Protein families: signaling and cellular processes > CD molecules
- Cytokine receptors > Tumor necrosis factor receptors > TNF receptor superfamily
- CD molecules > Proteins

[Genes in model organisms]
- Homo sapiens (human): TNFRSF10C

[Cross-references]
- GO: 0005031 0045569

[References]
- MacFarlane M et al. Identification and molecular cloning of two novel receptors for the cytotoxic ligand TRAIL. J Biol Chem 272:25417-20 (1997) PMID:9325248
